Signalling family: Signaling by Proopiomelanocortin
Organism: Homo sapiens
Source: CellPhoneDB v5

Ligand -> receptor pairs (+ joins subunits):
POMC -> MC4R (ligand-receptor)
POMC -> MC5R (ligand-receptor)
POMC -> MC3R (ligand-receptor)
POMC -> MC2R (ligand-receptor)
b-Endorphin (made or released through POMC) -> OPRM1 (ligand-receptor)
b-Endorphin (made or released through POMC) -> OPRD1 (ligand-receptor)
b-Endorphin (made or released through POMC) -> OPRK1 (ligand-receptor)

Ligand-side genes: POMC (Pro-opiomelanocortin)
Receptor genes: MC2R (Adrenocorticotropic hormone receptor); MC3R (Melanocortin receptor 3); MC4R (Melanocortin receptor 4); MC5R (Melanocortin receptor 5); OPRD1 (Delta-type opioid receptor); OPRK1 (Kappa-type opioid receptor); OPRM1 (Mu-type opioid receptor)